Reaction: H+ + NADPH + O2 + Biochanin A <-> H2O + NADP+ + 3'-Hydroxybiochanin A (SABIO-RK)
MetaNetX Reaction: MNXR150077

Medicago truncatula: isoflavone 3'-hydroxylase (EC 1.14.14.88), CYP81E9 (Q6WNQ9). Source: Regiospecific hydroxylation of isoflavones by cytochrome p450 81E enzymes from Medicago truncatula (PMID 14617078).
  H+ + O2 + NADPH + Biochanin A => H2O + NADP+ + 3'-Hydroxybiochanin A; rate law Michaelis-Menten; recombinant; pH 8, 25 °C; concentration(Biochanin A) 0 to 4e-05 M, concentration(NADPH) 0.002 M, concentration(unknown compound) 2.7e-07 to 4.7e-07 M, Km(Biochanin A) 0.0001126 M, kcat 0.1 s^-1